# bZIP19 regulon

Organism: Arabidopsis thaliana
Source: AGRIS AtRegNet

Targets (4):
- VND7 (AT1G71930), vascular related NAC-domain protein 7: direct, Taylor-Teeples et al. 2014, PMID 25533953
- PHB (AT2G34710), Homeobox-leucine zipper family protein / lipid-binding START domain-containing protein: direct, Taylor-Teeples et al. 2014, PMID 25533953
- CYP98A3 (AT2G40890), cytochrome P450, family 98, subfamily A, polypeptide 3: direct, PMID 25533953
- PAL4 (AT3G10340), phenylalanine ammonia-lyase 4: direct, PMID 25533953

Regulator gene: AT4G35040, Basic-leucine zipper (bZIP) transcription factor family protein
